MNXR165134: beta-lactamase

Reaction: ampicillin + H2O = H(+) + (4S)-2-[(S)-[(2R)-2-amino-2-phenylacetamido](carboxylato)methyl]-5,5-dimethyl-1,3-thiazolidine-4-carboxylate
Mass and charge balanced.
Compounds:
- ampicillin (MNXM152246; chebi:28971), C16H19N3O4S, charge 0, SMILES CC1(C)S[C@@H]2[C@H](NC(=O)[C@H](N)C3=CC=CC=C3)C(=O)N2[C@H]1C(=O)O
- H2O (WATER; mnx:WATER), H2O, charge 0, SMILES [H]O[H]
- H(+) (MNXM1; mnx:PROTON), H, charge 1, SMILES [H+]
- (4S)-2-[(S)-[(2R)-2-amino-2-phenylacetamido](carboxylato)methyl]-5,5-dimethyl-1,3-thiazolidine-4-carboxylate (MNXM819549; metacycM:CPD-22517), C16H20N3O5S, charge -1, SMILES CC1(C)SC([C@@H](NC(=O)[C@H]([NH3+])C2=CC=CC=C2)C(=O)[O-])N[C@H]1C(=O)[O-]
EC numbers: 3.5.2.6 (beta-lactamase)

The same reaction in each source database:
- MetaCyc RXN-20894: ampicillin + H2O => (4S)-2-[(S)-[(2R)-2-amino-2-phenylacetamido](carboxylato)methyl]-5,5-dimethyl-1,3-thiazolidine-4-carboxylate + H+
